Curated chemical-gene interactions, Comparative Toxicogenomics Database
Organism: Mus musculus

Effects on cell and tissue processes:
- [tebuconazole results in decreased response to xenobiotic stimulus] which results in decreased susceptibility to the compound, in Lung (PMID 29109169)

Compound: ER 30346 (MeSH C104066)
